# PRKAR2B
Type: protein
Organism: Homo sapiens
Identifier: P31323
Protein name: cAMP-dependent protein kinase type II-beta regulatory subunit

Curated causal relations that act on it:
1. PRKACA (cAMP-dependent protein kinase catalytic subunit alpha) up-regulates the activity of PRKAR2B by phosphorylation at Ser114 (NRFTRRAsVCAEAYN).
  Evidence (PMID 15187164; Homo sapiens): Serine 114 phosphorylation is required for both nuclear localization and down-regulation of il-2 production by riibeta.
2. PRKAR2B (cAMP-dependent protein kinase type II-beta regulatory subunit) up-regulates the activity of PRKAR2B by phosphorylation at Ser114 (NRFTRRAsVCAEAYN).
  Evidence (PMID 15822905; Mus musculus): Ser114 (the autophosphorylation site) of human RII beta. Point mutation of the autophosphorylation site or in the nuclear location signal causes protein kinase A RII beta regulatory subunit to lose its ability to revert transformed fibroblasts.
3. 3',5'-cyclic AMP (small molecule) down-regulates the activity of PRKAR2B by chemical inhibition.
  Evidence (PMID 26687711; Homo sapiens): Inactive PKA exists as a holoenzyme, comprised of two regulatory (R) subunits and two catalytic subunits . In the presence of cAMP, the holoenzyme becomes active by binding two cAMP molecules cooperatively to each R subunit, resulting in a conformational change in the R subunits, thus releasing the two C subunits to phosphorylate downstream targets
4. PJA2 (E3 ubiquitin-protein ligase Praja-2) destabilizes PRKAR2B by polyubiquitination.
  Evidence (PMID 21423175; Homo sapiens, HEK-293 cell): Praja2 controls the stability of PKA regulatory subunits. Praja2 ubiquitylates RIIα/β subunits. Subunits